EC 3.2.1.58: glucan 1,3-beta-glucosidase (BRENDA) (part 1 of 6)
Reaction: (Glcbeta(1-3))n + H2O = (Glcbeta(1-3))n-1 + alpha-D-glucopyranose
Class: Hydrolases > Glycosylases > Glycosidases, i.e. enzymes that hydrolyse O- and S-glycosyl compounds
Synonyms: More, laminarinase, beta-1,3-glucanase, beta-1,3-glucan exo-hydrolase, exo (13)-beta-glucanase, exo-beta-1,3-glucanase, exo-1,3-beta-glucanase, exo-1,3-beta-glucosidase, exo-beta-(13)-D-glucanase, exo-beta-1,3-D-glucanase, exo-1,3-beta-D-glucanase, exo-beta-(13)-glucanohydrolase, 1,3-beta-D-glucanohydrolase, Exo-1,3-beta-glucanase I/II, Exo-beta 1,3 glucanase, GP29, Exg1, PiEXO, Exo1, Glu1, BGL1, BGN3.2, BGN3.4, glucan (1-->3)-beta-glucosidase, ALAM, exo-beta-glucanase, beta-1,3-exoglucanase, ExgA, Lam55A, panomycocin, exo-beta-(1,3)-glucanase, AkLam33, Exg, ExgP, tag83, Xog1, EXG2, Bglu3B, CC1G_07313, CC1G_06564, Glu17A, Celf_3321, Lam55, beta-(1,3)-glucanase, lamC, beta-(1,3)(1,3)-glucanase, ChinLam
KEGG pathways: Starch and sucrose metabolism
MetaCyc pathways: cellulose degradation II (fungi); cyclobis-(1rarr6)-alpha-nigerosyl degradation; starch degradation I
BRENDA pathways: cellulose degradation

Protein:
- Atriplex littoralis, Streptomyces sp. 1228, Euglena gracilis, Saccharomyces cerevisiae, Paraphaeosphaeria minitans, Trichoderma viride, Naganishia diffluens, Helix pomatia, Candida albicans, Trichoderma harzianum, Pinus pinaster, Neurospora crassa, Gossypium hirsutum, Porodisculus pendulus, Valerianella locusta, Zea mays, Cyberlindnera jadinii, Geotrichum lactis, Kluyveromyces phaseolosporus, Trichoderma reesei, Streptomyces murinus, Kluyveromyces aestuarii, Fungi imperfecti, Achlya bisexualis, Coccidioides immitis, Acremonium persicinum, Aspergillus phoenicis, Hordeum vulgare, Chaetomium sp., Phanerodontia chrysosporium, Cucumis sativus, Acremonium blochii, Acremonium blochii C59, Aspergillus flavus, Abracris flavolineata, Periconia byssoides, Wickerhamomyces anomalus, Wickerhamomyces anomalus K, Komagataella pastoris, Komagataella pastoris X-33, Thermochaetoides thermophila, Thermochaetoides thermophila CT2, Paenibacillus ehimensis, Paenibacillus ehimensis IB-X-b, Aplysia kurodai, no activity in Yarrowia lipolytica, no activity in Yarrowia lipolytica Po1h, Arcopilus cupreus, Arcopilus cupreus Ame, Corallococcus sp. EGB, Dichotomopilus indicus [Boucaud 1987, Bielecki 1984, Barras 1969a, Barras 1969b, Cortat 1972, Jones 1974, Dabbagh 1974, Marshall 1975, Nebreda 1986, Ramirez 1989, Molina 1989, Kitamoto 1987, Llamazares 1987, Molina 1987, Cenamor 1987, Hiura 1986, Bucheli 1985, Iwamuro 1985, Lienart 1985, Sanchez 1982a, Huber 1982, Sanchez 1982b, Huber 1981, Bamforth 1980, Yokotsuka 1978]
- further papers [Lachance 1977, Nagasaki 1977, Villa 1976, Xin Du; Mullins 1999, Kruse 1992, Lorito 1994, Cutfield 1992, Chambers 1993a, Chambers 1993b, Cutfield 1999, Pitson 1995, Kasahara 1992, Mackenzie 1997, Kotake 1997, Suzuki 2001, Kulminskaya 2001, Narumi 2001, Sun 2006, Kawai 2004, Zhao 2005, Martin 2006, Ruan 2004, Medina 2005, Genta 2007, Lin 2007]
- further papers [Friel 2007, Xu 2006, Li 2007, Aktuganov 2008, Kumagai 2010, Peng 2011, Izgu 2011, Jiang 2017a, Jiang 2017b, Zhou 2017, Galeana-Sanchez 2017, Dubrovskaya 2018]
- NCYC 434; Wickerhamomyces anomalus, Wickerhamomyces anomalus NCYC 434 [Izgue 2007a, Izgue 2007b]
- QM806; Basidiomycota, Basidiomycota QM806 [Nelson 1975, Ryan 1987, Jeffcoat 1987, Nanjo 1984]
- Strains X14, ts-136Me10, S288C; Saccharomyces cerevisiae [Sanchez 1982b]
- gene exg2; Lentinula edodes, Lentinula edodes SR-1 [Konno 2014]
- gene exgP; Penicillium sp. KH10 [Ooi 2009]
- growth in presence of cell wals from Rhizoctonia solani; Trichoderma asperellum [Bara 2003]
- isolated from a commercial source Kitarase-M; Rhizoctonia solani [Vijayendra 2009]
- member of glycosyl hydrolase family 5; Rasamsonia emersonii [OConnell 2011]
- sea urchin; Strongylocentrotus purpuratus [Talbot 1982]
- var. versatilis; Schizosaccharomyces japonicus [Fleet 1975]
- A0A0B4RUW2 (cf. EC 3.2.1.21); Rhizomucor miehei [Guo 2015]
- A0A182AUG2; Glaciozyma antarctica, Glaciozyma antarctica PI12 [Mohammadi 2018]
- A9YZW0 (A9YZW0: mycoparasite, gene taglu); Trichoderma asperellum [Marcello 2008]
- B2W4L0; Pyrenophora tritici-repentis [Fu 2013]
- C3VMY4 (i.e. Hansenula saturnus, a marine yeast, strain WC91-2, gene WsEXG1); Cyberlindnera saturnus [Peng 2009, Peng 2011]
- CC1G_06564 (A8N2Z2), CC1G_07313 (A8NNP9); Coprinopsis cinerea, Coprinopsis cinerea ATCC MYA-4618 [Zhou 2015a]
- CC1G_07313 (A8NNP9); Coprinopsis cinerea, Coprinopsis cinerea ATCC 56838 [Zhou 2015b]
- Celf_3321 (F4H166); Cellulomonas fimi, Cellulomonas fimi ATCC 484 [Yang 2015]
- D9DBT4; Pythium insidiosum [Krajaejun 2010, Keeratijarut 2015]
- EXG1 (P49426); Bipolaris zeicola [Nikolskaya 1998]
- EXG2 (H6UWP3); Wickerhamomyces anomalus, Wickerhamomyces anomalus AS1 [Schwentke 2014]
- exgA (Q7Z9L3); Aspergillus oryzae, Aspergillus oryzae RIB 40 [Tamano 2007]
- exo2 (Q8S313), exo3 (Q8S314), exo1 (Q8S315) (exo2 (Q8S313): isozyme PiEXO2; exo3 (Q8S314): isozyme PiEXO2; exo1 (Q8S315): isozyme PiEXO1); Phytophthora infestans [McLeod 2003]
- G0S3N2; Thermochaetoides thermophila, Thermochaetoides thermophila DSM 1495 [Papageorgiou 2017]
- G5DE31; Meyerozyma caribbica [Lim 2016]
- lam55A (Q2Z1W1); Phanerodontia chrysosporium [Kawai 2006]
- Q42835; Hordeum vulgare [Hrmova 1996]
- XOG1 (P29717); Candida albicans [Moura-Tamames 2009, Patrick 2010, Tsai 2011, Nakatani 2014]

Natural substrates and products:
- PAEXG1 and PAEXG2 are separately and sequentially disrupted. The resulting mutant strains show a significantly reduced efficiency of biocontrol of Botrytis cinerea. When applied to wounded apple fruit, the calculated protection level dropping from 71% (parental strain) to 8% (mutated strain). Exo-beta-1,3-glucanases play a role in the biological control of Botrytis cinerea on apple; Wickerhamomyces anomalus, Wickerhamomyces anomalus K [Friel 2007]
- exgA expression is induced in growth on solid surfaces such as filter membrane and onion inner skin. A combination of poor nutrition and mycelial attachment to a hydrophobic solid surface appears to be an inducing factor for exgA expression; Aspergillus oryzae, Aspergillus oryzae RIB 40 [Tamano 2007]
- exo-1,3-beta-D-glucanases remove the glucose residues or gentiobiose (Glc-beta-1,6-Glc) from the non-reducing ends of beta-1,3-D-glucans, beta-1,3-1,6-D-glucans and laminarioligosaccharides; Dichotomopilus indicus [Dubrovskaya 2018]
- no activity with chitin, chitosan, and cellulose; Trichoderma asperellum [Marcello 2008]
- no direct degradation activity with laminaribiose as a sole substrate, but the enzyme is capable of degrading it via transglycosylation reaction with laminaritriose; Aplysia kurodai [Kumagai 2010]
- the enzyme is activated by stress stimulus; Cucumis sativus [Zhao 2005]
- the enzyme is involved in mycoparasitism; Chaetomium sp. [Sun 2006]
- beta-1,3-glucan + H2O -> ?; Candida albicans [Moura-Tamames 2009]
- cell wall of Rhizoctania solani + H2O -> ?; Trichoderma asperellum [Marcello 2008]
- laminarin + H2O -> ?; Rhizoctonia solani, Dichotomopilus indicus [Vijayendra 2009, Dubrovskaya 2018]
- laminarin + H2O -> ? (AkLam33 exhibits exolytic beta-1,3-hydrolytic activity releasing D-glucose, it is highly active with high activity toward smaller substrates such as laminaritetraose and laminaritriose, and hydrolyzes highly branched beta-1,3-glucans such as Eisenia bicyclis laminarin, but it is also active toward beta-1,3-glucans with a few beta-1,6-linked glucose branches such as Laminaria digitata laminarin); Aplysia kurodai [Kumagai 2010]
- laminarin + H2O -> ? (exo-beta-1,3-glucanases hydrolyze laminarin by sequentially cleaving glucose residues from the non-reducing end of polymers or oligomers); Cyberlindnera saturnus [Peng 2009]
- laminarin + H2O -> ? (high activity in strain KH10); Penicillium sp. KH10 [Ooi 2009]
- laminarin + H2O -> alpha-D-glucose + ?; Saccharomyces cerevisiae [Cortat 1972]
- laminarin + H2O -> D-glucose + ?; Zea mays [Galeana-Sanchez 2017]
- laminarin + H2O -> D-glucose + ? (most favorable substrate); Corallococcus sp. EGB [Zhou 2017]
- lentinan + H2O -> ? (lentinan content in fruiting bodies decreases after harvesting and storage due to an increase in glucanase activity); Lentinula edodes, Lentinula edodes SR-1 [Konno 2014]
- pachyman + H2O -> D-glucose + ?; Corallococcus sp. EGB [Zhou 2017]
- pustulan + H2O -> D-glucose + ?; Corallococcus sp. EGB [Zhou 2017]
- starch + H2O -> ?; Trichoderma asperellum [Marcello 2008]

Substrates and products:
- ExgP is active only toward glucans containing beta-1,3-linkages, such as laminarin and laminaran, no or poor activity with curdran, carboxymethyl-curdlan, lentinan, beta-glucan from Hordeum vulgare, pusturan and carboxymethylcellulose; Penicillium sp. KH10 [Ooi 2009]
- enzyme activity with different substrates in wild-type and mutant strains, overview; Lentinula edodes, Lentinula edodes SR-1 [Konno 2014]
- enzyme almost exclusively catalyzes beta-1,3-glycosidic bond cleavage in various polysaccharoses to liberate glucose and acts as exoglucanase with transglycosylation activity. No substrates: avicel, pustulan, dextran, or amylose; Arcopilus cupreus [Jiang 2017b]
- enzyme also catalyzes transglycoslation reactions; Saccharomyces cerevisiae [Narumi 2001]
- enzyme can degrade cell walls of plant pathogens including Rhizoctonia solani, Gibberella zeae, Fusarium sp., Colletotrichum gloeosporioides and Phoma sp.; Chaetomium sp. [Sun 2006]
- enzyme prefers small substrates, has broad specificity for beta-1,3-linkages and beta-1,6-linkages; Saccharomyces cerevisiae [Suzuki 2001]
- exo-1,3-beta-glucanases cleave glucose residues from the non-reducing terminus of a beta-glucan chain; Pyrenophora tritici-repentis [Fu 2013]
- hydrolysis with inversion of the anomeric configuration, substrate subsite structure and model of enzyme binding site; Trichoderma viride [Kulminskaya 2001]
- isoform Bglu3B exhibits a broad range of substrate specificity, catalyzing the cleavage of beta-1,2, beta-1,3, beta-1,4 and beta-1,6 linkages, in various oligosaccharides, to liberate glucose. Bglu3B shows relatively high activity toward laminaran and transglycosylation activity, enabling gentiobiose production. No substrates: 4-nitrophenyl alpha-D-galactopyranoside, 4-nitrophenyl beta-D-galactopyranoside, lactose, barley beta-glucan, Avicel, carboxymethyl cellulose, lichenan, birchwood xylan and chitin; Rhizomucor miehei [Guo 2015]
- no activity with chitin, pustulan, carboxymethyl cellulose, soluble starch, pachyman, barley beta-glucan, periodate-oxidized laminarin, laminaribose, gentiobiose, cellobiose, 4-nitrophenyl beta-D-glucoside, 4-nitrophenyl N-acetyl-beta-D-glucosaminide, 2-nitrophenyl beta-D-galactopyranoside, and 4-nitrophenyl beta-D-glucuronide; Coprinopsis cinerea, Coprinopsis cinerea ATCC 56838 [Zhou 2015b]
- no substrate: beta-1,4-glucans, beta-1,3/1,4-glucans or 4-nitrophenyl- and methylumbelliferyl-beta-D-glucopyranosides, carboxymethyl cellulose, avicel. Trace activity with pustulan; Rasamsonia emersonii [OConnell 2011]
- no substrate: periodate-oxidized laminarin, 4-nitrophenyl D-glucoside, laminaribiose; Coprinopsis cinerea, Coprinopsis cinerea ATCC MYA-4618 [Zhou 2015a]
- no substrate: starch, chitin, chitosan; Trichoderma asperellum [Bara 2003]
- no substrates: barley beta-glucan or pustulan, cellobiose or gentiobiose, 4-nitrophenyl-N-acetyl-beta-D-glucosaminide, 2-nitrophenyl-beta-D-galactopyranoside or 4-nitrophenyl-beta-D-glucuronide. The enzyme additionally shows transglycosylation activity; Coprinopsis cinerea, Coprinopsis cinerea ATCC MYA-4618 [Zhou 2015a]
- no substrates: beechwood xylan, soluble starch, gum arabic, and larch arabinogalactan, 4-nitrophenyl alpha-D-xylopyranoside and 4-nitrophenyl beta-D-xylopyranoside; Cellulomonas fimi, Cellulomonas fimi ATCC 484 [Yang 2015]
- requirement for double-sided CH/pi interactions at the +1 subsite, and necessity for phenylalanine rather than tyrosine or tryptophan. Carbohydrate-protein interactions at the +1 subsite of Exg provide the main contribution to the transition state interaction energy; Candida albicans [Patrick 2010]
- sAkLam33 substrate specificity amd mode of action, overview. The enzyme is inactive toward laminaribiose, starch, carboxymethylcellulose, agar, beta-1,4-mannan, beta-1,4-xylan, and alginic acid, and it is specific to beta-1,3-glucosyl linkages; Aplysia kurodai [Kumagai 2010]
- the enzyme can hydrolyze laminaripentaose and laminaritetraose completely in 5 min to glucose and laminaribiose or laminaritriose, whereas overnight incubation is required for complete hydrolysis of laminaritriose, substrate specificity of the purified beta-1,3-glucanase, overview; Rhizoctonia solani [Vijayendra 2009]
- the enzyme exhibits high substrate specificity, almost exclusively catalyzing beta-1,3-glycosidic bond cleavage in various polysaccharoses to liberate glucose. Additionally, it shows transglycosylation activity; Arcopilus cupreus, Arcopilus cupreus Ame [Jiang 2017a]
- the enzyme shows glycohydrolase and transglycosidase activities, substrate binding structures determined from mutant E292S complex crystal structures, detailed overview; Candida albicans [Nakatani 2014]
- two surface loops, amino acids 36-47 and 101-106, might play a functional role after substrate binding. The loops could bind the enzyme to a glucan chain in the cell wall. Molecular dynamics and modelling of enzyme-substrate complexes, overview; Candida albicans [Moura-Tamames 2009]
- 2-nitrophenyl beta-D-glucopyranoside + H2O -> 2-nitrophenol + D-glucose (18% of the activity with 4-nitrophenyl beta-D-glucopyranoside); Meyerozyma caribbica [Lim 2016]
- 4-methyl-umbelliferyl-beta-D-glucoside -> 4-methylumbelliferone + D-glucose; Saccharomyces cerevisiae, Candida albicans [Nebreda 1986, Molina 1989, Sanchez 1982a, Mackenzie 1997]
- 4-nitrophenyl alpha-D-glucopyranoside + H2O -> 4-nitrophenol + D-glucose (product: 2.7% of the activity with 4-nitrophenyl alpha-D-glucopyranoside); Rhizomucor miehei [Guo 2015]
- 4-nitrophenyl alpha-D-xylopyranoside + H2O -> 4-nitrophenol + D-xylose (product: 3.9% of the activity with 4-nitrophenyl alpha-D-glucopyranoside); Rhizomucor miehei [Guo 2015]
- 4-nitrophenyl beta-D-cellobiopyranoside + H2O -> 4-nitrophenol + D-cellobiose (3% of the activity with 4-nitrophenyl beta-D-glucopyranoside); Meyerozyma caribbica [Lim 2016]
- 4-nitrophenyl beta-D-galactopyranoside + H2O -> 4-nitrophenol + D-galactose (9% of the activity with 4-nitrophenyl beta-D-glucopyranoside); Meyerozyma caribbica [Lim 2016]
- 4-nitrophenyl beta-D-glucopyranoside + H2O -> 4-nitrophenol + beta-D-glucopyranose; Cyberlindnera jadinii [Villa 1976]
- 4-nitrophenyl beta-D-glucopyranoside + H2O -> 4-nitrophenol + D-glucose; Rhizomucor miehei, Meyerozyma caribbica [Guo 2015, Lim 2016]
- 4-nitrophenyl beta-D-xylopyranoside + H2O -> 4-nitrophenol + D-xylose (13% of the activity with 4-nitrophenyl beta-D-glucopyranoside); Meyerozyma caribbica [Lim 2016]

References:
[Boucaud 1987] Boucaud, J.; Bigot, J.; Devaux, J. Partial purification and characterization of exo- and endo-1,3-beta-D glucanases from Atriplex leaf tissues, their involvement in cell extension growth and the effects of salinity (1987), J. Plant Physiol., 128, 337-349.
[Bielecki 1984] Bielecki, S.; Antczak, T.; Galas, E. beta-1,3-Glucanase from Streptomyces sp. 1228 (1984), Eur. Congr. Biotechnol., 2, 489-496.
[Barras 1969a] Barras, D.R.; Stone, B.A. II. Purification and properties of the beta-1,3-glucan exo-hydrolase (1969), Biochim. Biophys. Acta, 191, 342-353.
[Barras 1969b] Barras, D.R.; Stone, B.A. I. The Nature of the hydrolases (1969), Biochim. Biophys. Acta, 191, 329-341.
[Cortat 1972] Cortat, M.; Matile, P.; Wiemken, A. Isolation of glucanase-containing vesicles from budding Yeast (1972), Arch. Mikrobiol., 82, 189-205.
[Jones 1974] Jones, D.; Gordon, A.H.; Bacon, J.S.D. Co-operative action by endo- and exo-beta-(1-3)-glucanases from parasitic fungi in the degradation of cell-wall glucans of Sclerotinia sclerotiorum (Lib.) de Bary (1974), Biochem. J., 140, 47-55.
[Dabbagh 1974] Dabbagh, R.; Conant, N.F.; Burns, R.O. Effect of temperature on saprophytic cryptococci: observations relating to wall biosynthesis at non-permissive growth temperatures (1974), J. Gen. Microbiol., 85, 190-202.
[Marshall 1975] Marshall, J.J.; Grand, R.J.A. Comparative studies on beta-glucan hydrolases. Isolation and characterization of an exo(1 yields 3)-beta-glucanase from the snail, Helix pomatia (1975), Arch. Biochem. Biophys., 167, 165-175.
[Nelson 1975] Nelson, T.E. The attack mechanism of an exo-1,3-beta-glucosidase from Basidiomycete sp. QM 806 (1975), Biochim. Biophys. Acta, 377, 139-145.
[Fleet 1975] Fleet, G.H.; Phaff, H.J. Glucanases in Schizosaccharomyces. Isolation and properties of an exo-beta-glucanase from the cell extracts and culture fluid of Schizosaccharomyces japonicus var. Versatilis (1975), Biochim. Biophys. Acta, 401, 318-332.
[Nebreda 1986] Nebreda, A.R.; Villa, T.G.; Villanueva, J.R.; del Rey, F. Cloning of genes related to exo-beta-glucanase production in Saccharomyces cerevisiae: characterization of an exo-beta-glucanase structural gene (1986), Gene, 47, 245-259.
[Ramirez 1989] Ramirez, M.; Hernandez, L.M.; Larriba, G. A similar protein portion for two exoglucanases secreted by Saccharomyces cerevisiae (1989), Arch. Microbiol., 151, 391-389.
[Molina 1989] Molina, M.; Cenamor, R.; Sanchez, M.; Nobela, C. Purification and some properties of Candida albicans exo-1,3-beta-glucanase (1989), J. Gen. Microbiol., 135, 309-314.
[Kitamoto 1987] Kitamoto, Y.; Kono, R.; Shimotori, A.; Mori, N.; Ichikawa, Y. Purification and some properties of an exo-beta-1,3-glucanase from Trichoderma harzianum (1987), Agric. Biol. Chem., 51, 3385-3386.
[Ryan 1987] Ryan, E.M.; Ward, O.P. Studies on the production and properties of the yeast lytic enzyme of Basidiomycete sp. QM806 (1987), Biotechnol. Lett., 9, 405-410.
[Llamazares 1987] Llamazares, J.; Acebes, J.L.; Zarra, I. Cell wall autolysis in Pinus pinaster aiton hypocotyls. Enzymatic activities involved (1987), J. Plant Physiol., 127, 11-22.
[Molina 1987] Molina, M.; Cenamor, R.; Nobela, C. exo-1,3-beta-Glucanase activity in Candida albicans: effect of the yeast-to-mycelium transition (1987), J. Gen. Microbiol., 133, 609-617.
[Cenamor 1987] Cenamor, R.; Molina, M.; Galdona, J.; Sanchez, M.; Nombela, C. Production and secretion of Saccharomyces cervisiae beta-glucanases: Differences between protoplast and periplasmic enzymes (1987), J. Gen. Microbiol., 133, 619-628.
[Jeffcoat 1987] Jeffcoat, R.; Kirkwood, S. Implication of histidine at the active site of exo-beta-(1-3)-D-glucanase from Basidiomycete sp. QM 806 (1987), J. Biol. Chem., 262, 1088-1091.
[Hiura 1986] Hiura, N.; Kobayashi, M.; Nakajima, T.; Matsuda, K. Purification and some properties of two wall-associated (beta1,3)glucanases from Neurospora crassa cells (1986), Agric. Biol. Chem., 50, 2461-2467.
[Bucheli 1985] Bucheli, P.; Durr, M.; Buchala, A.J.; Meier, H. beta-Glucanases in developing cotton (Gossypium hirsutum L.) fibres (1985), Planta, 166, 530-536.
[Iwamuro 1985] Iwamuro, Y.; Aoki, M.; Mikami, Y. Purification and some properties of an exo-beta-1,3-glucanase from Porodisculus pendulus (1985), J. Ferment. Technol., 63, 405-409.
[Lienart 1985] Lienart, Y.; Barnoud, F. beta-D-Glucan-hydrolase actvities in pure cell-wall-enriched fractions from Valerianella olitoria cells (1985), Planta, 165, 68-75.
[Nanjo 1984] Nanjo, F.; Usui, T.; Suzuki, T. Mode of action of an exo-beta-(1,3)-D-glucanase on the laminaran from Eisenia bicyclis (1984), Agric. Biol. Chem., 48, 1523-1532.
[Sanchez 1982a] Sanchez, A.; Villanueva, J.R.; Villa, T.G. Effect of tunicamycin on exo-1,3-beta-D-glucanase synthesis and secretion by cells and protoplasts of Saccharomyces cerevisiae (1982), J. Gen. Microbiol., 128, 3051-3060.
[Huber 1982] Huber, D.J.; Nevins, D.J. Exoglucanases from Zea mays L. seedlings: their role in beta-D-glucan hydrolysis and their potential role in extension growth (1982), Planta, 155, 467-472.
[Sanchez 1982b] Sanchez, A.; Nebreda, A.R.; Villa, T.G. Self-associating properties of yeast exo-beta-glucanases are dependent on the ionic strength (1982), FEBS Lett., 145, 213-216.
[Talbot 1982] Talbot, C.F.; Vacquier, V.D. The purification and characterization of an exo-beta (1,3)-glucanohydrolase from sea urchin eggs (1982), J. Biol. Chem., 257, 742-746.
[Huber 1981] Huber, D.J.; Nevins, D.J. Partial purification of endo- and exo-beta-D-glucanase enzymes from Zea mays L. seedlings and their involvement in cell-wall autohydrolysis (1981), Planta, 151, 206-214.
[Bamforth 1980] Bamforth, C.W. The adaptability, purification and properties of exo-beta 1,3-glucanase from the fungus Trichoderma reesei (1980), Biochem. J., 191, 863-866.
[Yokotsuka 1978] Yokotsuka, K.; Kakehashi, Y.; Oyama, S.; Kato, A.; Akatsuka, S.; Yoshitake, S.; Kushida, T. Production and properties of lytic enzyme and exo-beta-1,3-glucanase from Streptomyces murinus (1978), J. Ferment. Technol., 56, 599-605.
[Lachance 1977] Lachance, M.A.; Villa, T.G.; Phaff, H.J. Purification and partial characterization of an exo-beta-glucanase from the yeast Kluyveromyces aestaurii (1977), Can. J. Biochem., 55, 1001-1006.
[Nagasaki 1977] Nagasaki, S.; Saito, K.; Yamamoto, S. Purification and characterization of an exo beta-1,3-glucanase from a Fungi imperfecti (1977), Agric. Biol. Chem., 41, 493-502.
[Villa 1976] Villa, T.G.; Notario, V.; Benitez, T.; Villanueva, J.R. Purification of an exo-1,3-beta-glucanase from Candida utilis (1976), Can. J. Biochem., 54, 927-934.
[Xin Du; Mullins 1999] Xin Du; Mullins, J.T. Glucan 1,3-beta-glucosidase activities of Achlya bisexualis: synthesis and properties (1999), Mycologia, 91, 353-358.
[Kruse 1992] Kruse, D.; Cole, G.T. A seroreactive 120-kilodalton beta-1,3-glucanase of Coccidioides immitis which may participate in spherule morphogenesis (1992), Infect. Immun., 60, 4350-4363.
[Lorito 1994] Lorito, M.; hayes, C.K.; Di Pietro, A.; Woo, S.L.; Harman, G.E. Purification, characterization, and synergistic activity of a glucan 1,3-beta-glucosidase and an N-acetyl-beta-glucosaminidase from Trichoderma harzianum. (1994), Phytopathology, 84, 398-405.
[Cutfield 1992] Cutfield, S.; Brooke, G.; Sullivan, P.; Cutfield, J. Crystallization of the exo(1,3)-beta-glucanase from Candida albicans (1992), J. Mol. Biol., 225, 217-218.
[Chambers 1993a] Chambers, R.S.; Broughton, M.J.; Cannon, R.D.; Carne, A.; Emerson, G.W.; Sullivan, P.A. An exo-beta-(1,3)-glucanase of Candida albicans: purification of the enzyme and molecular cloning of the gene (1993), J. Gen. Microbiol., 139, 325-334.
[Chambers 1993b] Chambers, R.S.; Waldern, A.R.; Brooke, G.S.; Cutfield, J.F.; Sullivan, P.A. Identification of a putative active site residue in the exo-beta-(1,3)-glucanase of Candida albicans (1993), FEBS Lett., 327, 366-369.
[Cutfield 1999] Cutfield, S.M.; Davies, G.J.; Murshudov, G.; Anderson, B.F.; Moody, P.C.E.; Sullivan, P.A.; Cutfield, J.F. The structure of the exo-beta-(1,3)-glucanase from Candida albicans in native and bound forms: Relationship between a pocte an groove in family 5 glycosyl hydrolases (1999), J. Mol. Biol., 294, 771-783.
[Pitson 1995] Pitson, S.M.; Seviour, R.J.; McDougall, B.M.; Woodward, J.R.; Stone, B.A. Purification and characterization of three extracellular (1,3)-beta-D-glucan glucohydrolases from the filamentous fungus Acremonium persicinum (1995), Biochem. J., 308, 733-741.
[Kasahara 1992] Kasahara, S.; Nakajima, T.; Miyamoto, C.; Wada, K.; Furuichi, Y.; Ichishima, E. Characterization and mode of action of exo-1,3-beta-D-glucanase from Aspergillus saitoi (1992), J. Ferment. Bioeng., 74, 238-240.
[Hrmova 1996] Hrmova, M.; Harvey, A.J.; Wang, J.; Shirley, N.J.; Jones, G.P.; Stone, B.A.; Hoj, P.B.; Fincher, G.B. Barley beta-D-glucan exohydrolases with beta-D-glucosidase activity (1996), J. Biol. Chem., 271, 5277-5286.
[Mackenzie 1997] Mackenzie, L.F.; Brooke, G.S.; Cutfield, J.F.; Sullivan, P.A.; Withers, S.G. Identification of Glu-330 as the catalytic nucleophile of Candida albicans exo-beta-(1,3)-glucanase (1997), J. Biol. Chem., 272, 3161-3167.
[Nikolskaya 1998] Nikolskaya, A.N.; Pitkin, J.W.; Schaeffer, H.J.; Ahn, J.H.; Walton, J.D EXG1p, a novel exo-beta1,3-glucanase from the fungus Cochliobolus carbonum, contains a repeated motiv present in other proteins that interact with polysaccharides (1998), Biochim. Biophys. Acta, 142, 632-636.
[Kotake 1997] Kotake, T.; Nakagawa, N.; Takeda, K.; Sakurai, N. Purification an characterization of wall-bound exo-1,3-beta-D-glucanase from barley (Hordeum vulgare L.) seedlings (1997), Plant Cell Physiol., 38, 194-200.
[Suzuki 2001] Suzuki, K.; Yabe, T.; Maruyama, Y.; Abe, K.; Nakajima, T. Characterization of recombinant yeast exo-beta-1,3-glucanase (Exg 1p) expressed in Escherichia coli cells (2001), Biosci. Biotechnol. Biochem., 65, 1310-1314.
[Kulminskaya 2001] Kulminskaya, A.A.; Thomsen, K.K.; Shabalin, K.A.; Sidorenko, I.A.; Eneyskaya, E.V.; Savel'ev, A.N.; Neustroev, K.N. Isolation, enzymatic properties, and mode of action of an exo-1,3-beta-glucanase from Trichoderma viride (2001), Eur. J. Biochem., 268, 6123-6131.
[Bara 2003] Bara, M.T.; Lima, A.L.; Ulhoa, C.J. Purification and characterization of an exo-beta-1,3-glucanase produced by Trichoderma asperellum (2003), FEMS Microbiol. Lett., 219, 81-85.
[McLeod 2003] McLeod, A.; Smart, C.D.; Fry, W.E. Characterization of 1,3-beta-glucanase and 1,3;1,4-beta-glucanase genes from Phytophthora infestans (2003), Fungal Genet. Biol., 38, 250-263.
[Narumi 2001] Narumi, T.; Suzuki, Y.; Rokushika, S.; Ohnishi, M. Cellular exo-1,3-beta-glucanase from baker's yeast Saccharomyces cerevisiae: purification, and the molecular and catalytic characterization (2001), J. Biol. Macromol., 1, 68-73.
[Sun 2006] Sun, H.; Yang, J.; Lin, C.; Huang, X.; Xing, R.; Zhang, K.Q. Purification and properties of a beta-1,3-glucanase from Chaetomium sp. that is involved in mycoparasitism (2006), Biotechnol. Lett., 28, 131-135.
[Kawai 2004] Kawai, R.; Igarashi, K.; Kitaoka, M.; Ishii, T.; Samejima, M. Kinetics of substrate transglycosylation by glycoside hydrolase family 3 glucan (1-->3)-beta-glucosidase from the white-rot fungus Phanerochaete chrysosporium (2004), Carbohydr. Res., 339, 2851-2857.
[Zhao 2005] Zhao, H.C.; Zhao, H.; Wang, B.C.; Wang, J.B. Effect of local stress induction on resistance-related enzymes in cucumber seeding (2005), Colloids Surf. B Biointerfaces, 43, 37-42.
[Martin 2006] Martin, K.L.; McDougall, B.M.; Unkles, S.E.; Seviour, R.J. The three beta-1,3-glucanases from Acremonium blochii strain C59 appear to be encoded by separate genes (2006), Mycol. Res., 110, 66-74.
[Ruan 2004] Ruan, Y.L.; Xu, S.M.; White, R.; Furbank, R.T. Genotypic and developmental evidence for the role of plasmodesmatal regulation in cotton fiber elongation mediated by callose turnover (2004), Plant Physiol., 136, 4104-4113.
[Medina 2005] Medina, M.L.; Haynes, P.A.; Breci, L.; Francisco, W.A. Analysis of secreted proteins from Aspergillus flavus (2005), Proteomics, 5, 3153-3161.
[Genta 2007] Genta, F.A.; Dumont, A.F.; Marana, S.R.; Terra, W.R.; Ferreira, C. The interplay of processivity, substrate inhibition and a secondary substrate binding site of an insect exo-beta-1,3-glucanase (2007), Biochim. Biophys. Acta, 1774, 1079-1091.
[Tamano 2007] Tamano, K.; Satoh, Y.; Ishii, T.; Terabayashi, Y.; Ohtaki, S.; Sano, M.; Takahashi, T.; Koyama, Y.; Mizutani, O.; Abe, K.; Machida, M. The beta-1,3-exoglucanase gene exgA (exg1) of Aspergillus oryzae is required to catabolize extracellular glucan, and is induced in growth on a solid surface (2007), Biosci. Biotechnol. Biochem., 71, 926-934.
[Kawai 2006] Kawai, R.; Igarashi, K.; Samejima, M. Gene cloning and heterologous expression of glycoside hydrolase family 55 beta-1,3-glucanase from the basidiomycete Phanerochaete chrysosporium (2006), Biotechnol. Lett., 28, 365-371.
[Lin 2007] Lin, C.; Yang, J.; Sun, H.; Huang, X.; Wang, R.; Zhang, K.Q. Purification and characterization of a beta-1,3-glucanase from the novel mycoparasite Periconia byssoides (2007), Biotechnol. Lett., 29, 617-622.
[Izgue 2007a] Izgue, F.; Altinbay, D.; Tuereli, A.E. In vitro susceptibilities of Candida spp. to Panomycocin, a novel exo-beta-1,3-glucanase isolated from Pichia anomala NCYC 434 (2007), Microbiol. Immunol., 51, 797-803.
[Friel 2007] Friel, D.; Pessoa, N.M.; Vandenbol, M.; Jijakli, M.H. Separate and combined disruptions of two exo-beta-1,3-glucanase genes decrease the efficiency of Pichia anomala (strain K) biocontrol against Botrytis cinerea on apple (2007), Mol. Plant Microbe Interact., 20, 371-379.
[Izgue 2007b] Izgue, F.; Altinbay, D.; Tuereli, A.E. In vitro activity of panomycocin, a novel exo-beta-1,3-glucanase isolated from Pichia anomala NCYC 434, against dermatophytes (2007), Mycoses, 50, 31-34.
[Xu 2006] Xu, Z.; Shih, M.C.; Poulton, J.E. An extracellular Xu, Z.; Shih, M.C.; Poulton, J.E.: An extracellular exo-beta-(1,3)-glucanase from Pichia pastoris: purification, characterization, molecular cloning, and functional expression (2006), Protein Expr. Purif., 47, 118-127.
[Li 2007] Li, H.; Chen, J.; Li, A.; Li, D. Purification and partial characterization of beta-1,3-glucanase from Chaetomium thermophilum (2007), World J. Microbiol. Biotechnol., 23, 1297-1303.
[Aktuganov 2008] Aktuganov, G.; Melentjev, A.; Galimzianova, N.; Khalikova, E.; Korpela, T.; Susi, P. Wide-range antifungal antagonism of Paenibacillus ehimensis IB-X-b and its dependence on chitinase and beta-1,3-glucanase production (2008), Can. J. Microbiol., 54, 577-587.
[Vijayendra 2009] Vijayendra, S.V.; Kashiwagi, Y. Characterization of a new acid stable exo-beta-1,3-glucanase of Rhizoctonia solani and its action on microbial polysaccharides (2009), Int. J. Biol. Macromol., 44, 92-97.
[Marcello 2008] Marcello, C.M.; Steindorff, A.S.; da Silva, S.P.; Silva, R.D.; Mendes Bataus, L.A.; Ulhoa, C.J. Expression analysis of the exo-beta-1,3-glucanase from the mycoparasitic fungus Trichoderma asperellum (2008), Microbiol. Res., 165, 75-81.
[Peng 2009] Peng, Y.; Chi, Z.M.; Wang, X.H.; Li, J. Purification and molecular characterization of exo-beta-1,3-glucanases from the marine yeast Williopsis saturnus WC91-2 (2009), Appl. Microbiol. Biotechnol., 85, 85-94.
[Kumagai 2010] Kumagai, Y.; Ojima, T. Isolation and characterization of two types of beta-1,3-glucanases from the common sea hare Aplysia kurodai (2010), Comp. Biochem. Physiol. B, 155, 138-144.
[Moura-Tamames 2009] Moura-Tamames, S.A.; Ramos, M.J.; Fernandes, P.A. Modelling beta-1,3-exoglucanase-saccharide interactions: structure of the enzyme-substrate complex and enzyme binding to the cell wall (2009), J. Mol. Graph. Model., 27, 908-920.
[Peng 2011] Peng, Y.; Liu, G.L.; Yu, X.J.; Wang, X.H.; Jing, L.; Chi, Z.M. Cloning of exo-beta-1,3-glucanase gene from a marine yeast Williopsis saturnus and its overexpression in Yarrowia lipolytica (2011), Mar. Biotechnol., 13, 193-204.
[Ooi 2009] Ooi, T.; Sato, H.; Matsumoto, K.; Taguchi, S. A unique post-translational processing of an exo-beta-1,3-glucanase of Penicillium sp. KH10 expressed in Aspergillus oryzae (2009), Protein Expr. Purif., 67, 126-131.
[Izgu 2011] Izgu, D.A.; Kepekci, R.A.; Izgu, F. Inhibition of Penicillium digitatum and Penicillium italicum in vitro and in planta with panomycocin, a novel exo-beta-1,3-glucanase isolated from Pichia anomala NCYC 434 (2011), Antonie van Leeuwenhoek, 99, 85-91.
[OConnell 2011] OConnell, E.; Piggott, C.; Tuohy, M. Purification of exo-1,3-beta-glucanase, a new extracellular glucanolytic enzyme from Talaromyces emersonii (2011), Appl. Microbiol. Biotechnol., 89, 685-696.
[Krajaejun 2010] Krajaejun, T.; Keeratijarut, A.; Sriwanichrak, K.; Lowhnoo, T.; Rujirawat, T.; Petchthong, T.; Yingyong, W.; Kalambaheti, T.; Smittipat, N.; Juthayothin, T.; Sullivan, T.D. The 74-kilodalton immunodominant antigen of the pathogenic oomycete Pythium insidiosum is a putative exo-1,3-beta-glucanase (2010), Clin. Vaccine Immunol., 17, 1203-1210.
[Patrick 2010] Patrick, W.M.; Nakatani, Y.; Cutfield, S.M.; Sharpe, M.L.; Ramsay, R.J.; Cutfield, J.F. Carbohydrate binding sites in Candida albicans exo-beta-1,3-glucanase and the role of the Phe-Phe clamp at the active site entrance (2010), FEBS J., 277, 4549-4561.
[Tsai 2011] Tsai, P.W.; Yang, C.Y.; Chang, H.T.; Lan, C.Y. Characterizing the role of cell-wall beta-1,3-exoglucanase Xog1p in Candida albicans adhesion by the human antimicrobial peptide LL-37 (2011), PLoS ONE, 6, e21394.
[Nakatani 2014] Nakatani, Y.; Larsen, D.S.; Cutfield, S.M.; Cutfield, J.F. Major change in regiospecificity for the exo-1,3-beta-glucanase from Candida albicans following its conversion to a glycosynthase (2014), Biochemistry, 53, 3318-3326.
[Fu 2013] Fu, H.; Feng, J.; Aboukhaddour, R.; Cao, T.; Hwang, S.F.; Strelkov, S.E. An exo-1,3-beta-glucanase GLU1 contributes to the virulence of the wheat tan spot pathogen Pyrenophora tritici-repentis (2013), Fungal Biol., 117, 673-681.
[Konno 2014] Konno, N.; Nakade, K.; Nishitani, Y.; Mizuno, M.; Sakamoto, Y. Lentinan degradation in the Lentinula edodes fruiting body during postharvest preservation is reduced by downregulation of the exo-beta-1,3-glucanase EXG2 (2014), J. Agric. Food Chem., 62, 8153-8157.
[Jiang 2017a] Jiang, C.; Song, J.; Cong, H.; Zhang, J.; Yang, Q. Expression and characterization of a novel antifungal exo-beta-1,3-glucanase from Chaetomium cupreum (2017), Appl. Biochem. Biotechnol., 182, 261-275.
[Guo 2015] Guo, Y.; Yan, Q.; Yang, Y.; Yang, S.; Liu, Y.; Jiang, Z. Expression and characterization of a novel beta-glucosidase, with transglycosylation and exo-beta-1,3-glucanase activities, from Rhizomucor miehei (2015), Food Chem., 175, 431-438.
[Mohammadi 2018] Mohammadi, S.; Parvizpour, S.; Razmara, J.; Abu Bakar, F.D.; Illias, R.M.; Mahadi, N.M.; Murad, A.M. Structure prediction of a novel exo-beta-1,3-glucanase: insights into the cold adaptation of psychrophilic yeast Glaciozyma antarctica PI12 (2018), Interdiscip. Sci., 10, 157-168.
[Yang 2015] Yang, Y.; Zhang, L.; Guo, M.; Sun, J.; Matsukawa, S.; Xie, J.; Wei, D. Novel alpha-L-arabinofuranosidase from Cellulomonas fimi ATCC 484 and its substrate-specificity analysis with the aid of computer (2015), J. Agric. Food Chem., 63, 3725-3733.
[Lim 2016] Lim, Y.; Kim, B.; Kim, S.; So, J.; Kim, W. Molecular cloning and functional expression of extracellular exo-beta-(1,3)-glucanase from Candida fermentati SI (2016), Microbiol. Biotechnol. Lett., 44, 317-323.
[Zhou 2015a] Zhou, Y.; Zhang, W.; Liu, Z.; Wang, J.; Yuan, S. Purification, characterization and synergism in autolysis of a group of 1,3-beta-glucan hydrolases from the pilei of Coprinopsis cinerea fruiting bodies (2015), Microbiology, 161, 1978-1989.
[Keeratijarut 2015] Keeratijarut, A.; Lohnoo, T.; Rujirawat, T.; Yingyong, W.; Kalambaheti, T.; Miller, S.; Phuntumart, V.; Krajaejun, T. The immunoreactive exo-1,3-beta-glucanase from the pathogenic oomycete Pythium insidiosum is temperature regulated and exhibits glycoside hydrolase activity (2015), PLoS ONE, 10, e0135239.
[Schwentke 2014] Schwentke, J.; Sabel, A.; Petri, A.; Koenig, H.; Claus, H. The yeast Wickerhamomyces anomalus AS1 secretes a multifunctional exo-beta-1,3-glucanase with implications for winemaking (2014), Yeast, 31, 349-359.
[Jiang 2017b] Jiang, C.; Song, J.; Cong, H.; Zhang, J.; Yang, Q. Expression and characterization of a novel antifungal Exo-beta-1,3-glucanase from Chaetomium cupreum (2017), Appl. Biochem. Biotechnol., 182, 261-275 .
[Zhou 2017] Zhou, J.; Li, Z.; Wu, J.; Li, L.; Li, D.; Ye, X.; Luo, X.; Huang, Y.; Cui, Z.; Cao, H. Functional Analysis of a novel beta-(1,3)-glucanase from Corallococcus sp. strain EGB containing a fascin-like module (2017), Appl. Environ. Microbiol., 83, e01016-17 .
[Papageorgiou 2017] Papageorgiou, A.C.; Chen, J.; Li, D. Crystal structure and biological implications of a glycoside hydrolase family 55 beta-1,3-glucanase from Chaetomium thermophilum (2017), Biochim. Biophys. Acta, 1865, 1030-1038 .
[Galeana-Sanchez 2017] Galeana-Sanchez, E.; Sanchez-Rangel, D.; de la Torre-Hernandez, M.; Najera-Martinez, M.; Ramos-Villegas, P.; Plasencia, J. Fumonisin B1 produced in planta by Fusarium verticillioides is associated with inhibition of maize beta-1,3-glucanase activity and increased aggressiveness (2017), Physiol. Mol. Plant Pathol., 100, 75-83 .
[Zhou 2015b] Zhou, Y.; Zhang, W.; Liu, Z.; Wang, J.; Yuan, S. Purification, characterization and synergism in autolysis of a group of 1,3-beta-glucan hydrolases from the pilei of Coprinopsis cinerea fruiting bodies (2015), Microbiology, 161, 1978-1989 .
[Dubrovskaya 2018] Dubrovskaya, Y.; Shubina, L.; Makarieva, T.; Bakunina, I. The effect of pentacyclic guanidine alkaloids from the marine sponge Monanchora pulchra Lambe, 1894 on the activity of natural beta-1,3-D-glucanase from the marine fungus Chaetomium indicum Corda, 1840 and the marine bivalve mollusk Spisula sachalinensis, S (2018), Russ. J. Mar. Biol., 44, 127-134 .